Organism: Pseudomonas syringae pv. tomato (strain ATCC BAA-871 / DC3000)

Member: 3-demethoxyubiquinol 3-hydroxylase, gene coq7 (PSPTO_0599), UniProt Q889Z8, EC 1.14.99.60
  a 5-methoxy-2-methyl-3-(all-trans-polyprenyl)benzene-1,4-diol + AH2 + O2 = a 3-demethylubiquinol + A + H2O [RHEA:50908]
  Cofactors: Fe cation
  Location: Cell membrane; Peripheral membrane protein
  Evidence for the pathway: by sequence model
Member: 4-hydroxybenzoate octaprenyltransferase, gene ubiA (PSPTO_5476), UniProt Q87U39, EC 2.5.1.39
  all-trans-octaprenyl diphosphate + 4-hydroxybenzoate = 4-hydroxy-3-(all-trans-octaprenyl)benzoate + diphosphate [RHEA:27782]
  Cofactors: Mg(2+)
  Location: Cell inner membrane; Multi-pass membrane protein
  Evidence for the pathway: by sequence model
Member: Probable chorismate pyruvate-lyase, gene ubiC (PSPTO_5475), UniProt Q87U40, EC 4.1.3.40
  chorismate = 4-hydroxybenzoate + pyruvate [RHEA:16505]
  Location: Cytoplasm
  Evidence for the pathway: by sequence model
Member: 3-octaprenyl-4-hydroxybenzoate carboxy-lyase, gene ubiD (PSPTO_5241), UniProt Q87UQ5, EC 4.1.1.98
  a 4-hydroxy-3-(all-trans-polyprenyl)benzoate + H(+) = a 2-(all-trans-polyprenyl)phenol + CO2 [RHEA:41680]
  Cofactors: prenylated FMN, Mn(2+)
  Location: Cell membrane; Peripheral membrane protein
  Evidence for the pathway: by sequence model
Member: Ubiquinone/menaquinone biosynthesis C-methyltransferase UbiE, gene ubiE (PSPTO_5150), UniProt Q87UZ2, EC 2.1.1.163, 2.1.1.201
  a 2-demethylmenaquinol + S-adenosyl-L-methionine = a menaquinol + S-adenosyl-L-homocysteine + H(+) [RHEA:42640]
  a 2-methoxy-6-(all-trans-polyprenyl)benzene-1,4-diol + S-adenosyl-L-methionine = a 5-methoxy-2-methyl-3-(all-trans-polyprenyl)benzene-1,4-diol + S-adenosyl-L-homocysteine + H(+) [RHEA:28286]
  Function: Methyltransferase required for the conversion of demethylmenaquinol (DMKH2) to menaquinol (MKH2) and the conversion of 2-polyprenyl-6-methoxy-1,4-benzoquinol (DDMQH2) to 2-polyprenyl-3-methyl-6-methoxy-1,4-benzoquinol (DMQH2).
  Evidence for the pathway: by sequence model
Member: Ubiquinone biosynthesis O-methyltransferase, gene ubiG (PSPTO_1742), UniProt Q885T9, EC 2.1.1.222, 2.1.1.64
  a 3-demethylubiquinol + S-adenosyl-L-methionine = a ubiquinol + S-adenosyl-L-homocysteine + H(+) [RHEA:44380]
  a 3-(all-trans-polyprenyl)benzene-1,2-diol + S-adenosyl-L-methionine = a 2-methoxy-6-(all-trans-polyprenyl)phenol + S-adenosyl-L-homocysteine + H(+) [RHEA:31411]
  Evidence for the pathway: by sequence model
Regulator: Probable protein kinase UbiB, gene ubiB (PSPTO_5152), UniProt Q87UZ0, EC 2.7.-.-
  Location: Cell inner membrane; Multi-pass membrane protein
  Function: Is probably a protein kinase regulator of UbiI activity which is involved in aerobic coenzyme Q (ubiquinone) biosynthesis.

Pathway: ubiquinone biosynthesis (cofactor biosynthesis) in Pseudomonas syringae pv. tomato (strain ATCC BAA-871 / DC3000).
